hexanoyl-CoA + NAD(+) = (2E)-hexenoyl-CoA + NADH + H(+)
Rhea reaction RHEA:52576

Left side:
- hexanoyl-CoA [hexanoyl-CoA(4−)]: CHEBI:62620; formula C27H42N7O17P3S, charge -4; SMILES CCCCCC(=O)SCCNC(=O)CCNC(=O)[C@H](O)C(C)(C)COP(=O)([O-])OP(=O)([O-])OC[C@H]1O[C@@H](n2cnc3c(N)ncnc32)[C@H](O)[C@@H]1OP(=O)([O-])[O-]
- NAD(+) [NAD(1−)]: CHEBI:57540; formula C21H26N7O14P2, charge -1; SMILES NC(=O)c1ccc[n+]([C@@H]2O[C@H](COP(=O)([O-])OP(=O)([O-])OC[C@H]3O[C@@H](n4cnc5c(N)ncnc54)[C@H](O)[C@@H]3O)[C@@H](O)[C@H]2O)c1
Right side:
- (2E)-hexenoyl-CoA [trans-hex-2-enoyl-CoA(4−)]: CHEBI:62077; formula C27H40N7O17P3S, charge -4; SMILES CCC/C=C/C(=O)SCCNC(=O)CCNC(=O)[C@H](O)C(C)(C)COP(=O)([O-])OP(=O)([O-])OC[C@H]1O[C@@H](n2cnc3c(N)ncnc32)[C@H](O)[C@@H]1OP(=O)([O-])[O-]
- NADH [NADH(2−)]: CHEBI:57945; formula C21H27N7O14P2, charge -2; SMILES NC(=O)C1=CN([C@@H]2O[C@H](COP(=O)([O-])OP(=O)([O-])OC[C@H]3O[C@@H](n4cnc5c(N)ncnc54)[C@H](O)[C@@H]3O)[C@@H](O)[C@H]2O)C=CC1
- H(+) [hydron]: CHEBI:15378; formula H, charge 1; SMILES [H+]
Reaction SMILES (left to right): CCCCCC(=O)SCCNC(=O)CCNC(=O)[C@H](O)C(C)(C)COP(=O)([O-])OP(=O)([O-])OC[C@H]1O[C@@H](N2C=NC3=C2N=CN=C3N)[C@H](O)[C@@H]1OP(=O)([O-])[O-].NC(=O)C1=CC=C[N+]([C@@H]2O[C@H](COP(=O)([O-])OP(=O)([O-])OC[C@H]3O[C@@H](N4C=NC5=C4N=CN=C5N)[C@H](O)[C@@H]3O)[C@@H](O)[C@H]2O)=C1>>CCC/C=C/C(=O)SCCNC(=O)CCNC(=O)[C@H](O)C(C)(C)COP(=O)([O-])OP(=O)([O-])OC[C@H]1O[C@@H](N2C=NC3=C2N=CN=C3N)[C@H](O)[C@@H]1OP(=O)([O-])[O-].NC(=O)C1=CN([C@@H]2O[C@H](COP(=O)([O-])OP(=O)([O-])OC[C@H]3O[C@@H](N4C=NC5=C4N=CN=C5N)[C@H](O)[C@@H]3O)[C@@H](O)[C@H]2O)C=CC1.[H+]
Status: approved, chemically balanced.

Enzymes curated in Swiss-Prot (1 proteins, 1 organisms):
- Euglena gracilis: TER, Trans-2-enoyl-CoA reductase (Q5EU90; physiological direction right-to-left; experimental; PMID:15569691)

Literature: PMID:15569691
